Nicotinate metabolism

Organism: Homo sapiens
Source: Reactome R-HSA-196807; GO: nicotinate metabolic process (GO:1901847)

Parent pathway: Metabolism of water-soluble vitamins and cofactors

Nicotinate (niacin) and nicotinamide are precursors of the coenzymes nicotinamide-adenine dinucleotide (NAD+) and nicotinamide-adenine dinucleotide phosphate (NADP+), essential cofactors in many redox reactions. The cytosolic reactions that generate NAD+ can be classified into three groups (Cambronne & Krause 2020; Covarrubias et al. 2021; Magni et al. 2004). First, in the de novo or kynurenine pathway, ACS derived from tryptophan catabolism is spontaneously converted to QUIN, which in turn is converted successively to NAMN, NAAD, and NAD+ in reactions catalyzed by QPRT, NMNAT2, and NADSYN1. These are the first four reactions listed here. Second, in the Preiss–Handler pathway, the next three reactions listed here, extracellular nicotinate (NCA), transported into the cytosol by SLC22A13 or SLC5A3, is converted to nicotinate D-ribonucleotide (NAMN), which can enter the de novo pathway to be converted to NAD+.
The remaining large group of reactions enables the modulation of nicotinamide (NAM) levels and the regeneration of NAD+ from diverse metabolic intermediates. Enzymes that play central roles in these processes include nicotinamide phosphoribosyltransferase (NAMPT), and nicotinate phosphoribosyltransferase (NAPRT1). These enzymes are poorly characterized in humans, despite their importance in NAM utilization (Magni et al. 2004). NAM levels are also regulated by nicotinamide N-methyltransferase (NNMT), a potential regulator of diet-induced obesity (Kraus et al. 2014).
Reactions mediating parts of these processes but localized to the nucleus, mitochondria, and peroxisomes are also included in this pathway.
References, PMID: 14704851, 33353981, 32595066

Steps, following the curated links (steps without a link are placed after those that make their inputs):

Reaction 1: PARPs transfer ADP-D-ribose to proteins (poly(ADP-ribosyl)ation)
Poly (ADP-ribose) polymerases (PARPs) catalyse the poly(ADP-ribosyl)ation posttranslational modification of proteins. The reaction annotated here is the addition of three ADP-ribose units to a glutamate residue of a generic protein.
PARPs cleave the glycosidic bond of NAD+ between nicotinamide (NAM) and ribose followed by the covalent modification of mainly glutamate residues on acceptor proteins with an ADP-ribosyl unit, with subsequent ADP-ribosyl unit additions linked by glycosidic ribose-ribose bonds. The NAM generated in this reaction can be utilised to regenerate NAD+. Poly(ADP-ribosyl)ation is important in many biological processes including DNA repair, regulation of chromosome structure, transcriptional regulation, mitosis and apoptosis.
At least 18 human proteins share homology with the catalytic domain of PARP1. These PARPs can localise to either the cytosol or the nucleus. The cytosolic PARPs described here are PARP9, PARP10 and PARP16 (Yan et al. 2013, Yu et al. 2005, Di Paolo et al. 2012). PARP4, PARP6, PARP8 and PARP14 may also be located in the cytosol with the same functionality.
Inputs: acceptor protein + 3 NAD
Outputs: 3 NAM + ADP-D-ribosyl-acceptor protein
Compartment: cytosol
Catalysed by: PARPs, NAD+ poly-ADP-ribosyltransferase activity (EC 2.4.2.30)
Where:
  NAM = nicotinamide
  PARPs = any of PARP16, PARP10, PARP9, PARP14, PARP4, PARP6, PARP8
References, PMID: 22701565, 23230272, 15674325

Reaction 2: CD38 hydrolyses NAD+ to NAM and ADP-ribose
ADP-ribosyl cyclase/cyclic ADP-ribose hydrolase 1 (CD38) is a multifunctional enzyme that can catalyse the hydrolysis of NAD+ to form linear ADP-ribose (ADP-D-ribose) and/or cyclization of NAD+ forming cyclic ADP-ribose (cADPR) via a two-step enzymatic reaction. The first common step involves the cleavage of the nicotinamide group of NAD+. The reaction intermediate can either be hydrolysed to form ADP-D-ribose or cyclized to form cADPR (Lee et al. 1995, Moreschi et al. 2006). CD38 can also produce nicotinic acid adenine dinucleotide phosphate (NAADP) (Lee et al. 1999). Both cADPR and NAADP are established second messengers for mobilising intracellular Ca2+ stores (Lee 2012). The reaction annotated here describes the hydrolysis of NAD+ to form ADP-D-ribose.
Inputs: NAD + H2O
Outputs: ADP-ribose + H+ + NAM
Compartment: extracellular region
Catalysed by: CD38 [plasma membrane], NAD+ nucleosidase activity, cyclic ADP-ribose generating (EC 3.2.2.6)
Where:
  ADP-ribose = ADP-D-ribose(2-)
References, PMID: 22822066, 8527488, 10331643, 16690024

Reaction 3: BST1 hydrolyzes NAD+ to yield NAM and ADP-ribose
BST1 dimer associated with the plasma membrane catalyzes the hydrolysis of extracellular NAD+ to yield NAM and ADP-ribose (Yamamoto-Katayama et al. 2002).
Inputs: NAD + H2O
Outputs: ADP-ribose + H+ + NAM
Compartment: extracellular region
Catalysed by: BST1 dimer [plasma membrane], NAD+ nucleosidase activity, cyclic ADP-ribose generating (EC 3.2.2.6)
Where:
  BST1 dimer = complex of 2 BST1
References, PMID: 11866528

Reaction 4: NAMPT transfers PRIB to NAM to form NAMN
Nicotinamide phosphoribosyltransferase (NAMPT) catalyzes the condensation of nicotinamide (NAM) with 5- phosphoribosyl-1-pyrophosphate (PRPP) to yield nicotinamide D-ribonucleotide (NMN), an intermediate in the biosynthesis of NAD. This reaction is the rate limiting component in the mammalian NAD biosynthesis pathway. The ability of cloned human NAMPT (Samal et al. 1994) to catalyze this reaction has not been determined; it is inferred from the properties of the better-studied mouse ortholog (Revollo et al. 2004).
Inputs: NAM + PRPP + H+
Outputs: NAMN + PPi
Compartment: cytosol
Catalysed by: NAMPT, nicotinamide phosphoribosyltransferase activity (EC 2.4.2.12)
Where:
  PRPP = 5-O-phosphonato-alpha-D-ribofuranosyl diphosphate(5-)
  NAMN = nicotinate D-ribonucleotide(2-)
References, PMID: 8289818, 15381699
Follows, from another pathway: Expression of NAMPT (NamPRT, PBEF, Visfatin) (in BMAL1:CLOCK,NPAS2 activates circadian expression)
Leads to: step 15, step 11, step 14

Reaction 5: NNMT transfers CH3 from SAM to NAM to form MNA
Nicotinamide N-methyltransferase (NNMT) is a cytosolic protein which catalyses the N-methylation of nicotinamide (NAM aka vitamin B3) and other pyridines (Aksoy et al. 1994, 1995). It is mainly expressed in the liver and to a lesser extent in the kidney, lung, skeletal muscle, placenta and heart. NAM is a precursor for NAD+, an important cofactor in cellular redox states and energy metabolism. NNMT methylates NAM using S-adenosylmethionine (SAM) as the methyl donor to form 1-methylnicotinamide (MNA). Kraus et al. found Nnmt expression is increased in white adipose tissue and liver of obese and diabetic mice. An Nnmt knockdown strategy could protect against diet-induced obesity by increasing cellular energy expenditure and thus could be a target for treating obesity and type 2 diabetes (Kraus et al. 2014). Experiments on rats with thrombolytic models suggest endogenous MNA could stimulate the COX2/PGI2 pathway and thus regulate an anti-thrombotic effect (Chlopicki et al. 2007).
Inputs: NAM + SAM
Outputs: MNA + SAH
Compartment: cytosol
Catalysed by: NNMT, nicotinamide N-methyltransferase activity (EC 2.1.1.1)
Where:
  SAM = S-adenosyl-L-methionine zwitterion
  MNA = 1-methylnicotinamide
  SAH = S-adenosyl-L-homocysteine zwitterion
References, PMID: 8182091, 8575745, 17641676, 24717514

Reaction 6: ACS transforms to QUIN non-enzymatically
Cytosolic 2-amino 3-carboxymuconate semialdehyde reacts non-enzymatically to form quinolinate and water (Colabroy & Begley 2005).
Inputs: ACS
Outputs: QUIN + H2O + H+
Compartment: cytosol
Where:
  ACS = cis,cis-2-ammonio-3-(3-oxoprop-1-enyl)but-2-enedioate(1-)
  QUIN = quinolinate(2-)
References, PMID: 15656614
Follows, from another pathway: 3-hydroxyanthranilate + O2 => 2-amino-3-carboxymuconate semialdehyde (in Tryptophan catabolism)
Leads to: step 7

Reaction 7: QPRT transfers PRIB to QUIN to form NAMN
The enzyme, nicotinate nucleotide pyrophosphorylase, is specific for quinolinate. Its activity is strictly dependent on Mg2+ ions being present. A phosphoribosyl group is transferred to quinolinate to form nicotinate D-ribonucleotide. This reaction represents another rate-limiting step of the pathway from tryptophan to NAD+ (Fukuoka et al. 1998; Liu et al. 2007).
Inputs: QUIN + PRPP + 2 H+
Outputs: CO2 + NAMN + PPi
Compartment: cytosol
Catalysed by: QPRT, nicotinate-nucleotide diphosphorylase (carboxylating) activity (EC 2.4.2.19)
References, PMID: 9473669, 17868694
Leads to: step 15, step 11, step 14

Reaction 8: NAR + ATP(4-) => NAMN + ADP(3-) + H+
Cytosolic NMRK1 (nicotinamide riboside kinase 1) (Nikiforov et al. 2011) catalyzes the reaction of NAR (N-ribosylnicotinate) and ATP to yield NAMN (beta-nicotinate D-ribonucleotide), ADP, and H+ (Tempel et al. 2007).
Inputs: NAR + ATP
Outputs: ADP + NAMN + H+
Compartment: cytosol
Catalysed by: NMRK1, nicotinate riboside kinase activity (EC 2.7.1.173)
Where:
  NAR = D-ribosylnicotinate
References, PMID: 21504897, 17914902, 19531469
Leads to: step 15, step 11, step 14

Reaction 9: NT5E:Zn2+ hydrolyses NAD+
5'-nucleotidase (NT5E, CD73) hydrolyzes NAD+ to yield beta-nicotinamide D-ribonucleotide (NMN) and AMP, annotated here. NT5E also catalyzes the hydrolysis of a variety of nucleotide monophosphates (Garavaglia et al. 2012). NT5E is a glycolipid-anchored plasma membrane enzyme (Misumi et al. 1990) that is active in dimeric form and requires one zinc ion per subunit (Zimmermann 1992).
Inputs: NAD + H2O
Outputs: Pi + AMP + 2 H+ + NMN
Compartment: extracellular region
Catalysed by: NT5E:Zn2+ dimer [plasma membrane], 5'-nucleotidase activity (EC 3.1.3.5)
Where:
  NT5E:Zn2+ dimer = complex of 2 NT5E, 2 Zn2+
References, PMID: 2129526, 21933152, 1637327

Reaction 10: NAR + ATP(4-) => NAMN + ADP(3-) + H+
Cytosolic NMRK2 (nicotinamide riboside kinase 2), localized predominantly in myocytes (Li et al. 1999), catalyzes the reaction of NAR (N-ribosylnicotinate) and ATP to yield NAMN (beta-nicotinate D-ribonucleotide), ADP, and H+ (Tempel et al. 2007).
Inputs: NAR + ATP
Outputs: ADP + NAMN + H+
Compartment: cytosol
Catalysed by: NMRK2, nicotinate riboside kinase activity (EC 2.7.1.173)
References, PMID: 21504897, 17914902, 10613898, 19531469
Leads to: step 15, step 11, step 14

Reaction 11: NMNAT2 transfers an adenylyl group from ATP to NAMN to yield NAAD
NMNAT2 catalyzes the reaction of nicotinate D-ribonucleotide and ATP to form deamino-NAD+ (nicotinate adenine dinucleotide) and pyrophosphate (Sorci et al. 2007). The active form of the enzyme is a monomer in vitro; Mg2+ is required for activity (Raffaelli et al. 2002; Sorci et al. 2007). The protein localizes predominantly to the cytoplasmic face of the Golgi apparatus (Berger et al. 2005, Lau et al. 2010). Immunostaining studies indicate that the protein is abundant in Islets of Langerhans and in several regions of the brain (Yalowitz et al. 2004).
Inputs: NAMN + ATP + H+
Outputs: NAAD + PPi
Compartment: cytosol
Catalysed by: NMNAT2:Mg2+ [Golgi membrane], nicotinate-nucleotide adenylyltransferase activity (EC 2.7.7.18)
Where:
  NAAD = deamido-NAD(2-)
  NMNAT2:Mg2+ = complex of NMNAT2, Mg2+
References, PMID: 12359228, 16118205, 17402747, 14516279
Leads to: step 12

Reaction 12: Amidation of deamino-NAD+ to NAD+
Cytosolic hexameric NAD synthase 1 (NADSYN1) catalyses the final step in the biosynthesis of NAD+, both in de novo synthesis and in the salvage pathway. The enzymes makes use of an amide donor in the reaction (Hara et al. 2003).
Inputs: L-Gln + NAAD + H2O + ATP
Outputs: AMP + L-Glu + PPi + H+ + NAD
Compartment: cytosol
Catalysed by: NADSYN1 hexamer, NAD+ synthase (glutamine-hydrolyzing) activity (EC 6.3.5.1)
Where:
  L-Gln = L-glutamine zwitterion
  L-Glu = L-glutamate(1-)
  NADSYN1 hexamer = complex of 6 NADSYN1
References, PMID: 12547821
Leads to: step 13

Reaction 13: NAD+ is phosphorylated to NADP+
Cytosolic NAD+ kinase (NADK) catalyses the transfer of a phosphate group from ATP to NAD+, forming NADP+. This is the only way to generate NADP+ in all living organisms. NADK is tetrameric and requires one divalent metal such as Zn2+ per subunit to function correctly (Lerner et al. 2004).
Inputs: ATP + NAD
Outputs: ADP + H+ + NADP+
Compartment: cytosol
Catalysed by: NADK:Zn2+ tetramer, NAD+ kinase activity (EC 2.7.1.23)
Where:
  NADK:Zn2+ tetramer = complex of 4 NADK, Zn2+
References, PMID: 11594753

Reaction 14: NMNAT1 transfers an adenylyl group from ATP to NAMN to yield NAAD
NMNAT1 catalyzes the reaction of nicotinate D-ribonucleotide and ATP to form deamino-NAD+ (nicotinate adenine dinucleotide) and pyrophosphate (Schweiger et al. 2001). The active form of the enzyme in vitro is a hexamer (Zhou et al. 2002), and its activity is substantially greater in the presence of Zn++ than of Mg++ (Sorci et al. 2007). The predicted amino acid sequence of the enzyme contains a nuclear localization domain and the protein is observed to localize to the nucleus (Schweiger et al. 2001; Berger et al. 2005).
Inputs: NAMN + H+ + ATP
Outputs: PPi + NAAD
Compartment: nucleoplasm
Catalysed by: NMNAT1 hexamer, nicotinate-nucleotide adenylyltransferase activity (EC 2.7.7.18)
Where:
  NMNAT1 hexamer = complex of 6 NMNAT1, 6 Zn2+
References, PMID: 16118205, 11788603, 11248244, 17402747

Reaction 15: NMNAT3 transfers an adenylyl group from ATP to NAMN to yield NAAD
NMNAT3 catalyzes the reaction of nicotinate D-ribonucleotide and ATP to form deamino-NAD+ (nicotinate adenine dinucleotide) and pyrophosphate (Sorci et al. 2007). The active form of the enzyme is a tetramer in vitro (Zhang et al. 2003). Recombinant FLAG-tagged protein expressed in HeLa cells localizes both to the cytosol and to mitochondria (Berger et al. 2005). The mitochondrial protein is annotated here.
Inputs: NAMN + ATP + H+
Outputs: NAAD + PPi
Compartment: mitochondrial matrix
Catalysed by: 4xNMNAT3:4xMg2+, nicotinate-nucleotide adenylyltransferase activity (EC 2.7.7.18)
Where:
  4xNMNAT3:4xMg2+ = complex of 4 NMNAT3, 4 Mg2+
References, PMID: 16118205, 12574164, 17402747

Reaction 16: NR + ATP(4-) => NMN + ADP(3-) + H+
Cytosolic NMRK2 (nicotinamide riboside kinase 2), localized predominantly in myocytes (Li et al. 1999), catalyzes the reaction of NR (N-ribosylnicotinamide) and ATP to yield NMN (beta-nicotinamide D-ribonucleotide), ADP, and H+ (Bieganowsky & Brenner 2004; Tempel et al. 2007). Covarrubias et al. (2021) suggest that extracellular NR is taken up via a specific transporter in the plasma membrane, but while proteins with this activity have been identified in prokaryotes and fungi, no homolog has been identified in mammals.
Inputs: NR + ATP
Outputs: NMN + ADP + H+
Compartment: cytosol
Catalysed by: NMRK2, ribosylnicotinamide kinase activity (EC 2.7.1.22)
Where:
  NR = N-ribosylnicotinamide
References, PMID: 21504897, 17914902, 33353981, 15137942, 10613898, 19531469
Leads to: step 19

Reaction 17: NT5E:Zn2+ hydrolyses NMN
5'-nucleotidase (NT5E, CD73) hydrolyzes beta-nicotinamide D-ribonucleotide (NMN) to yield nicotinamide-beta-riboside (NR) and phosphate, annotated here, as well as catalyzing the hydrolysis of a variety of nucleotide monophosphates (Garavaglia et al. 2012). NT5E is a glycolipid-anchored plasma membrane enzyme (Misumi et al. 1990) that is active in dimeric form and requires one zinc ion per subunit (Zimmermann 1992).
Inputs: H2O + NMN
Outputs: NR + Pi
Compartment: extracellular region
Catalysed by: NT5E:Zn2+ dimer [plasma membrane], 5'-nucleotidase activity (EC 3.1.3.5)
References, PMID: 2129526, 21933152, 1637327
Follows, from another pathway: UDP + H2O => UMP + phosphate + H(+) (in Purinergic signaling in leishmaniasis infection)

Reaction 18: NR + ATP(4-) => NMN + ADP(3-) + H+
Cytosolic NMRK1 (nicotinamide riboside kinase 1) (Nikiforov et al. 2011) catalyzes the reaction of NR (N-ribosylnicotinamide) and ATP to yield NMN (beta-nicotinamide D-ribonucleotide), ADP, and H+. The enzyme is also active with GTP as a phosphate donor (not annotated here) (Bieganowsky & Brenner 2004; Sasiak & Saunders 1996; Tempel et al. 2007). Covarrubias et al. (2021) suggest that extracellular NR is taken up via a specific transporter in the plasma membrane, but while proteins with this activity have been identified in prokaryotes and fungi, no homolog has been identified in mammals.
Inputs: NR + ATP
Outputs: NMN + ADP + H+
Compartment: cytosol
Catalysed by: NMRK1, ribosylnicotinamide kinase activity (EC 2.7.1.22)
References, PMID: 21504897, 8809081, 17914902, 33353981, 15137942, 19531469
Leads to: step 19

Reaction 19: NMNAT2 transfers an adenylyl group from ATP to NMN to yield NAD+
NMNAT2 catalyzes the reaction of nicotinate D-ribonucleotide and ATP to form deamino-NAD+ (nicotinate adenine dinucleotide) and pyrophosphate (Sorci et al. 2007). The active form of the enzyme is a monomer in vitro; Mg2+ is required for activity (Raffaelli et al. 2002; Sorci et al. 2007). The protein localizes predominantly to the cytoplasmic face of the Golgi apparatus (Berger et al. 2005, Lau et al. 2010). Immunostaining studies indicate that the protein is abundant in Islets of Langerhans and in several regions of the brain (Yalowitz et al. 2004).
Inputs: NMN + ATP + H+
Outputs: PPi + NAD
Compartment: cytosol
Catalysed by: NMNAT2:Mg2+ [Golgi membrane], nicotinamide-nucleotide adenylyltransferase activity (EC 2.7.7.1)
References, PMID: 12359228, 16118205, 20388704, 17402747, 14516279

Reaction 20: acetate(out) + 2 Na(+)(out) = acetate(in) + 2 Na(+)(in)
The human tumour suppressor gene SLC5A8 encodes sodium-coupled monocarboxylate transporter 1, SMCT1 (also called AIT) and is abundantly expressed in the colon (Coady et al. 2004, Myauchi et al. 2004). When the human protein is expressed in Xenopus oocytes, it was found to transport small monocarboxylates and carboxylate drugs, co-transporting Na+ ions electrogenically (2 Na+ ions co-transported with 1 carboxylate). Covarrubias et al. (2021) describe SLC5A8 as one of the transporters that feeds extracellular NCA into the Preiss-Handler pathway for nicotinamide biosynthesis.
Inputs: 2 Na+ [extracellular region] + monocarboxylates transported by SLC5A8 [extracellular region]
Outputs: monocarboxylates transported by SLC5A8 [cytosol] + 2 Na+ [cytosol]
Catalysed by: SLC5A8 [plasma membrane], monocarboxylic acid transmembrane transporter activity
Where:
  monocarboxylates transported by SLC5A8 = any of LACT, CH3COO-, BUT, C2H5COO-, Pyruvate, NCA
  LACT = (S)-lactic acid
  CH3COO- = acetic acid
  BUT = butyrate
  C2H5COO- = propionic acid
  NCA = nicotinate
References, PMID: 33353981, 15090606, 14966140
Follows, from another pathway: SLC22A12 exchanges extracellular urate for cytosolic LACT (in Organic anion transport by SLC22 transporters); lactate + H+ [cytosol] <=> lactate + H+ [extracellular] (in Proton-coupled monocarboxylate transport)
Leads to: step 24
Leads on, in another pathway, to: SLC22A12 exchanges extracellular urate for cytosolic LACT (in Organic anion transport by SLC22 transporters)

Reaction 21: NAD(+)(in) = NAD(+)(out)
Mitochondrial nicotinamide adenine dinucleotide transporter SLC25A51, located in the inner mitochondrial membrane (Luongo et al. 2020), mediates the uptake of cytosolic NAD+ into the mitochondrial matrix (Kory et al. 2020).
Inputs: NAD [cytosol]
Outputs: NAD [mitochondrial matrix]
Catalysed by: SLC25A51 [mitochondrial inner membrane], NAD transmembrane transporter activity
References, PMID: 33087354, 32906142
Leads to: step 22

Reaction 22: NAD(+) + ATP => ADP + NADP(+) + H(+)
NAD kinase is the sole NADP(+) biosynthetic enzyme. A cytosolic form of NAD kinase is already characterised but recently, a mitochondrial form has been found to exist. Mitochondrial NAD kinase 2 (NADK2 aka C5orf33, MNADK, NADKD1) uses ATP to phosphorylate NAD+ to NADP+ (Ohashi et al. 2012). NADK2 is ubiquitously expressed and is more abundant than its cytosolic counterpart. Defects in NADK2 can cause 2,4-dienoyl-CoA reductase deficiency (DECRD), a rare, autosomal recessive, inborn error of polyunsaturated fatty acids and lysine metabolism, resulting in mitochondrial dysfunction (Houten et al. 2014).
Inputs: NAD + ATP
Outputs: NADP+ + ADP + H+
Compartment: mitochondrial matrix
Catalysed by: NADK2 dimer, NAD+ kinase activity (EC 2.7.1.23)
Where:
  NADK2 dimer = complex of 2 NADK2
References, PMID: 23212377, 24847004

Reaction 23: SLC22A13 exchanges extracellular NCA for cytosolic urate
Plasma membrane-associated SLC22A13 (solute carrier family 22 member 13, also known as OCTL3 (organic cation transporter-like 3) mediates the exchange of extracellular nicotinate (NCA) for cytosolic urate. The protein is especially abundant in the kidney but is widely expressed in other tissues of the body (Bahn et al. 2008), and Covarrubias et al. (2021) describe it as one of the transporters that feeds extracellular NCA into the Preiss-Handler pathway for nicotinamide biosynthesis.
Inputs: NCA [extracellular region] + urate [cytosol]
Outputs: NCA [cytosol] + urate [extracellular region]
Catalysed by: SLC22A13 [plasma membrane], nicotinate transmembrane transporter activity
Where:
  urate = 7,9-dihydro-1H-purine-2,6,8(3H)-trione
References, PMID: 18411268
Leads to: step 24

Reaction 24: NAPRT1 dimer transfers PRIB to NCA to form NAMN
Cytosolic nicotinate phosphoribosyltransferase (NAPRT1) catalyzes the Mg++-dependent reaction of nicotinate and phosphoribosyl pyrophosphate to form nicotinate mononucleotide (NAMN, nicotinate D-ribonucleotide) and pyrophosphate. The active form of the enzyme is a homodimer (Preiss and Handler 1958; Niedel and Dietrich 1973; Hara et al. 2007).
Inputs: NCA + PRPP + H2O + ATP
Outputs: ADP + Pi + NAMN + PPi
Compartment: cytosol
Catalysed by: NAPRT1 dimer, nicotinate phosphoribosyltransferase activity (EC 6.3.4.21)
Positive regulators: Mg2+
Where:
  NAPRT1 dimer = complex of 2 NAPRT1
References, PMID: 13563527, 4349867, 17604275

Reaction 25: (6R)-NADHX => (6S)-NADHX
NAD(P)H-hydrate epimerase (APOA1BP) is a homodimeric protein located in the mitochondrion (Ritter et al. 2002). Mammalian APOA1BP is able to mediate the epimerisation of the R-form of NAD(P)HX, a damaged form of NAD(P)H that is a result of enzymatic or heat-dependent hydration (Marbaix et al. 2011). This is a prerequisite for the S-specific NAD(P)H-hydrate dehydratase to allow the repair of both epimers of NAD(P)HX.
Inputs: R-NADPHX
Outputs: S-NADPHX
Compartment: mitochondrial matrix
Catalysed by: APOA1BP dimer, NAD(P)HX epimerase activity (EC 5.1.99.6)
Where:
  R-NADPHX = (R)-NADHX(2-)
  S-NADPHX = (S)-NADHX(2-)
  APOA1BP dimer = complex of 2 APOA1BP (NAXE)
References, PMID: 21994945, 11991719
Leads to: step 26

Reaction 26: CARKD dehydrates S-NAD(P)HX to NADPH
Human ATP-dependent (S)-NAD(P)H-hydrate dehydratase (CARKD) is thought to catalyze the dehydration, and thus repair, of the S-form of NAD(P)HX, a damaged form of NAD(P)H that is a result of enzymatic or heat-dependent hydration. The human event is deduced on the basis of evidence from mouse experiments (Marbaix et al. 2011).
Inputs: ATP + S-NADPHX
Outputs: NADPH + Pi + ADP + 3 H+
Compartment: mitochondrial matrix
Catalysed by: CARKD (NAXD), ATP-dependent NAD(P)H-hydrate dehydratase activity (EC 4.2.1.93)
References, PMID: 21994945

Reaction 27: NUDT12 hydrolyses NADH to NMNH
The human nudix hydrolase peroxisomal NADH pyrophosphatase (NUDT12) shows in vitro hydrolase activity towards NAD(P)H, NAD(P)+, ADP-ribose and diadenosine triphosphate. Like other NADH diphosphatases of the Nudix family, NUDT12 has a marked substrate preference for reduced nicotinamide nucleotides. It can hydrolyse NAD(H) to the nicotinamide mononucleotide NMN(H) and may act to regulate the concentration of peroxisomal nicotinamide nucleotide cofactors required for oxidative metabolism here (Abdelraheim et al. 2003).
Inputs: NADH + H2O
Outputs: AMP + 2 H+ + NMNH
Compartment: peroxisomal matrix
Catalysed by: NUDT12, NADH pyrophosphatase activity (EC 3.6.1.22)
References, PMID: 12790796

Reaction 28: RNLS:FAD oxidises dh-beta-NAD to NAD+
Renalase (RNLS) is a flavoprotein that is secreted by the kidney and circulates in blood from where it can regulate blood pressure, regulate sodium and phosphate excretion and display cardioprotectivity through a mechanism which is not understood to date. RNLS, using FAD as cofactor, can oxidise isomeric forms of beta-NAD(P)H that can arise either by nonspecific reduction of beta-NAD(P)+ or by tautomerisation of beta-NAD(P)H (Milani et al. 2011, Beaupre et al. 2015). These forms are 1,2- and 1,6-dihydroNAD(P) (dh-beta-NAD(P)) and are potent inhibitors of primary metabolism dehydrogenases. RNLS may thus play a role in eliminating these isomeric forms which threaten normal respiratory activity.
Inputs: dh-beta-NAD + O2 + H+
Outputs: NAD + H2O2
Compartment: extracellular region
Catalysed by: RNLS:FAD, oxidoreductase activity, acting on NAD(P)H (EC 1.6)
Where:
  dh-beta-NAD = any of 1,2-dh-beta-NAD, 1,6-dh-beta-NAD
  1,2-dh-beta-NAD = 2-hydro-beta-NAD(2-)
  1,6-dh-beta-NAD = 6-hydro-beta-NAD(2-)
  RNLS:FAD = complex of RNLS, FAD
References, PMID: 25531177, 21699903

Participating genes (29): BST1, CD38, NADK, NADK2, NADSYN1, NAMPT, NAPRT, NAXD, NAXE, NMNAT1, NMNAT2, NMNAT3, NMRK1, NMRK2, NNMT, NT5E, NUDT12, PARP10, PARP14, PARP16, PARP4, PARP6, PARP8, PARP9, QPRT, RNLS, SLC22A13, SLC25A51, SLC5A8